# TCF12
Organism: Homo sapiens
Identifier: Q99081
Protein name: Transcription factor 12

Regulation collected from pathway and interaction resources:
1. ID3 (DNA-binding protein inhibitor ID-3) inhibits TCF12 [Cui2007, HINT, HPRD, HuRI, IntAct, NetPath, SIGNOR, SPIKE, Wang; PMID 9242638, 20211142, 25416956, 31515488, 32296183]
2. ID2 (DNA-binding protein inhibitor ID-2) inhibits TCF12 [Cui2007, HINT, HPRD, IntAct, NetPath, SIGNOR, Wang; PMID 16549780, 19321746, 33961781, 9242638]
3. ID1 (DNA-binding protein inhibitor ID-1) inhibits TCF12 [Cui2007, HINT, HPRD, HuRI, Lit-BM-17, NetPath, SIGNOR, Wang; PMID 26496610, 9242638]
4. ATM (Serine-protein kinase ATM) acts on TCF12 [SPIKE; PMID 17525332]
5. CBFA2T3+ZNF652 complex inhibits TCF12 [SPIKE; PMID 18456661]
6. Signalling regulators without a cited paper, each inhibits TCF12: ZNF652 [Wang]
7. CBFA2T3 (Transcriptional corepressor CBFA2T3) induces transcription of TCF12 [TRRUST; PMID 18456661]
8. FOXP3 (Forkhead box protein P3) regulates transcription of TCF12 [HTRIdb; PMID 20554955]
9. MYC (Myc proto-oncogene protein) induces transcription of TCF12 [DoRothEA-A, ENCODE-distal, HTRI, HTRIdb, ReMap, RegNetwork, TRED, DoRothEA confidence A; PMID 12695333]
10. NOTCH1 (Neurogenic locus notch homolog protein 1) induces transcription of TCF12 [SIGNOR; PMID 22577461]
11. hsa-miR-204-5p targets the mRNA of TCF12 [miRTarBase; PMID 21282569, 22523078]
12. hsa-miR-211 targets the mRNA of TCF12 [miRTarBase; PMID 22523078]
13. Binding partners, no direction known: ASCL3 [HINT, HuRI; PMID 33961781]; ASCL4 [HINT, HPRD, HuRI, IntAct; PMID 14516699, 33961781, 25416956]; CDKN2C [HINT, IntAct; PMID 25910212, 25416956, 31515488]; FERD3L [HINT, HuRI; PMID 33961781]; FIGLA [HINT, HuRI; PMID 33961781]; HAND1 [HPRD, HuRI; PMID 11802795]; HEXIM2 [HINT, HuRI, IntAct; PMID 33961781, 21516116, 25416956, 32296183]; MSC [HINT, HPRD, HuRI; PMID 33961781, 9584154]; MSGN1 [HINT, HuRI; PMID 33961781]; MYF6 [HINT, IntAct; PMID 33961781, 21516116]; NEUROD1 [HINT, HuRI, IntAct; PMID 33961781, 32296183]; NEUROG1 [HINT, HuRI; PMID 33961781]; NEUROG3 [HINT, HuRI, IntAct; PMID 25910212, 33961781, 25416956, 31515488, 32296183]; NHLH2 [HINT, HuRI; PMID 33961781]; PRSS23 [HPRD, SPIKE; PMID 16169070]; RUNX1T1 [DIP, HINT, SPIKE; PMID 16803958, 15333839, 19204326, 19289505, 23812588, 16713569]; TAL1 [HINT, IntAct, Lit-BM-17; PMID 19497860, 21179004, 33961781, 9824680, 16407974]; TCF21 [HINT, HuRI, Lit-BM-17, MPPI; PMID 10601570, 21771727]; TCF23 [HINT, HuRI; PMID 14516699, 33961781]; TWIST2 [HINT, HuRI, IntAct; PMID 33961781, 25416956]

Intercellular roles and location: intracellular
NetPath pathways: Inhibitor of differentiation (ID)